Pathway figure: Protective Effect of the Polysaccharides from Taraxacum mongolicum Leaf by Modulating the p53 Signaling Pathway in H22 Tumor-Bearing Mice
Paper: Protective Effect of the Polysaccharides from Taraxacum mongolicum Leaf by Modulating the p53 Signaling Pathway in H22 Tumor-Bearing Mice. Pei Chen, et al. Foods. 2022 Nov;11(21):3340. PMC9656931, F1

Caption: Structural model of DLP120. Note: RG-Ⅰ stands for rhamnogalacturonan Ⅰ. AG-Ⅱ stands for arabinogalactan Ⅱ.
